A drug group

Name of this drug group: Tafenoquine
KEGG drug group DG01834

Members
D10490  Tafenoquine (USAN)
D10670  Tafenoquine succinate (USAN)  <US>

Comment
ATC code: P01BA07
